MNXR153796: diphosphoethanolamine lipid IVa transport via vector periplasm to extracellular

Reaction: 1' 4' bisphosphoethanolamin lipidIVa (MNXM1091613) [side 1] + Periplasmic lipid A binding protein (MNXM148424) [side 2] = 1' 4' bisphosphoethanolamin lipidIVa (MNXM1091614) [side 2]
Not balanced or not checked. Transport between compartments.
Compounds:
- 1' 4' bisphosphoethanolamin lipidIVa (MNXM1091613; biggM:14denlipidA)
- Periplasmic lipid A binding protein (MNXM148424; biggM:LptA)
- 1' 4' bisphosphoethanolamin lipidIVa (MNXM1091614; biggM:14denlipidA_LptA)

The same reaction in each source database:
- BiGG 14DENLIPIDAt2ex (diphosphoethanolamine lipid IVa transport via vector periplasm to extracellular): Periplasmic lipid A binding protein [periplasm] + 1' 4' bisphosphoethanolamin lipidIVa C72H138N4O29P4 [extracellular] = 1' 4' bisphosphoethanolamin lipidIVa C72H138N4O29P4 [periplasm]
